Pathway figure: Proposed model of spectral and temporal processing pathways in primate auditory cortex
Paper: Neural Response Properties of Primary, Rostral, and Rostrotemporal Core Fields in the Auditory Cortex of Marmoset Monkeys. Daniel Bendor, et al. J Neurophysiol. 2008 Aug;100(2):888-906. PMC2525707, F17

Caption: Proposed model of spectral and temporal processing pathways in primate auditory cortex. In the proposed model, the temporal processing pathway is in the caudal-to-rostral axis, where AI has the smallest temporal integration window and this temporal integration window increases in R and RT. The spectral processing pathway is in the medial-to-lateral axis, where AI and the other core fields have the smallest spectral integration window, and belt and parabelt areas have larger spectral integration windows. AI, primary auditory cortex; R, rostral field; RT, rostrotemporal field; ML, middle lateral field; AL, anterolateral field; RL, rostrolateral field; f, frequency, t, time.
